Organism: Homo sapiens

Regulation collected from pathway and interaction resources:
1. hsa-miR-122a;hsa-miR-122 targets the mRNA of [this gene product] [miRTarBase; PMID 36674813]
2. hsa-miR-125b targets the mRNA of [this gene product] [miRTarBase; PMID 19635812]
3. Binding partners, no direction known: [this gene product] [HINT, HPRD, IntAct; PMID 11672446, 32433610, 32433611, 37248213]

Intercellular roles and location: intracellular, receptor, transmembrane

Target: DGAT1
Identifier: O75907
Protein name: Diacylglycerol O-acyltransferase 1